GGT6 (Homo sapiens): relations recorded in PathBank
Pathway Commons derived these pairs by rule from the database's reactions. Any PMIDs belong to those reactions, and may not test the pair.

GGT6 catalyses a step that precedes the step catalysed by GPT [PMID 9080, 19463, 1931970, 2573352, 8813074, 9119391 and 5 more]; GPT2; PSAT1 [PMID 9080, 19463, 2573352, 8813074, 12633500, 17924658 and 3 more]; SLC25A22 [PMID 9080, 19463, 2573352, 8813074, 11897791, 15592994 and 5 more]; TAT.